ALDH3A1 (Homo sapiens): relations recorded in Recon X
The pairs below are inferred automatically from reactions and complexes. Any citations are for those, not for the pair itself.

ALDH3A1 catalyses a step that follows the step catalysed by AACS [PMID 6884990, 10843999, 11579996, 11946484, 12623130, 12810727]; AANAT [PMID 6884990, 8661026, 10722724, 12810727, 13084583]; ACAT2 [PMID 6884990, 12810727]; ACOT12 [PMID 238571, 2901103, 6109001, 6884990, 10843999, 11579996 and 5 more]; ACOT6 [PMID 6884990, 9153233, 10092594, 10578051, 10817395, 10944470 and 6 more]; ACP2 [PMID 3741411, 6884990, 10884298, 12239217, 12543708, 12810727 and 1 more]; ACP3 [PMID 3741411, 6884990, 10884298, 12239217, 12543708, 12810727 and 1 more]; ACP5 [PMID 3741411, 6884990, 10884298, 12239217, 12543708, 12810727 and 1 more]; ACP6 [PMID 3741411, 6884990, 10884298, 12239217, 12543708, 12810727 and 1 more]; ACSBG2 [PMID 11579996, 11946484, 16868315, 17762044]; ACSL1 [PMID 1531127, 6884990, 9784915, 9799565, 9862787, 11368003 and 4 more]; ACSL3 [PMID 1531127, 6884990, 9784915, 9799565, 9862787, 11368003 and 4 more]; ACSL4 [PMID 6884990, 9784915, 9799565, 9862787, 11368003, 11579996 and 3 more]; ACSL5 [PMID 1531127, 9784915, 9799565, 9862787, 11368003, 11579996 and 1 more]; ACSS2 [PMID 10843999, 11579996, 11946484, 12623130]; ADH1A [PMID 2296157, 3466164, 6487654, 9823300, 10424772, 11762128 and 4 more]; ADH1B [PMID 2296157, 3466164, 6487654, 9823300, 10424772, 11762128 and 7 more]; ADH1C [PMID 2296157, 3466164, 6487654, 9823300, 10424772, 11762128 and 6 more]; ADH4 [PMID 2296157, 3466164, 6487654, 9823300, 10424772, 11762128 and 6 more]; ADH5 [PMID 2296157, 3466164, 6487654, 9823300, 10424772, 11762128 and 4 more]; ADH6 [PMID 2296157, 3466164, 6487654, 9823300, 10424772, 11762128 and 4 more]; ADH7 [PMID 2296157, 3466164, 6487654, 9823300, 10424772, 11762128 and 4 more]; ADHFE1 [PMID 2296157, 3466164, 6487654, 9823300, 10424772, 11762128 and 4 more]; ADK [PMID 11579996, 11946484]; ADSL [PMID 1302001, 2004782, 11579996, 11946484].
ALDH3A1 catalyses a step that follows the step catalysed by AGPAT1 [PMID 838734, 6884990, 12810727]; AGPAT2 [PMID 6884990, 12810727]; AGPAT4 [PMID 6884990, 12810727]; AGPAT5 [PMID 6884990, 12810727]; AK1 [PMID 11579996, 11946484]; AK3 [PMID 11078702, 11485571]; AK5 [PMID 9434148, 11078702, 11579996, 11946484]; AK7 [PMID 11579996, 11946484]; AKR1A1 [PMID 11003211, 12616643, 14576493, 19382904, 19382905]; AKR7A2 [PMID 2296157, 6487654, 9823300, 12071861, 15987839]; ALDH1A3 [PMID 5498429, 11579996, 11946484, 12616643]; ALDH3B1 [PMID 5498429, 11579996, 11946484, 12616643]; ALDH3B2 [PMID 5498429, 11579996, 11946484, 12616643]; ALDOB [PMID 2996495, 6284103, 6298387, 11434452]; ALDOC [PMID 2996495, 6284103, 6298387, 11434452]; ALPG [PMID 3741411, 6884990, 10884298, 12239217, 12543708, 12810727 and 1 more]; ALPI [PMID 3741411, 6884990, 10884298, 12239217, 12543708, 12810727 and 1 more]; ALPL [PMID 3741411, 6884990, 10884298, 12239217, 12543708, 12810727 and 1 more]; ALPP [PMID 3741411, 6884990, 10884298, 12239217, 12543708, 12810727 and 1 more]; ANPEP [PMID 6884990, 12675513, 12810727]; AOC1 [PMID 2071588, 8920635, 9653080, 10344773, 11306106, 12072962 and 1 more]; AOC2 [PMID 2071588, 3753983, 6422947, 8255365, 8920635, 9653080 and 8 more]; AOC3 [PMID 2071588, 3753983, 6422947, 8255365, 8920635, 9653080 and 10 more]; APRT [PMID 11579996, 11946484, 14674717, 15196008]; ASNS [PMID 2564390, 2886907, 11579996, 11946484].
ALDH3A1 catalyses a step that follows the step catalysed by BAAT [PMID 6884990, 9153233, 10092594, 10578051, 10817395, 10884298 and 10 more]; BPNT1 [PMID 10224133, 11579996, 11946484]; CBR1 [PMID 8847485, 9799565, 9862787, 11368003]; CBR3 [PMID 8847485, 9799565, 9862787, 11368003]; CHAT [PMID 6884990, 10861222, 12810727]; CHKA [PMID 5498429]; CNDP1 [PMID 4919261, 6884990, 6993048, 12473676, 12810727, 20178671]; CNDP2 [PMID 964683, 4074331, 4919261, 6884990, 6993048, 12473676 and 2 more]; COASY [PMID 6884990, 11579996, 11923312, 11946484, 12810727]; COMT [PMID 1847521, 6422947, 9732974]; CPT1A [PMID 44, 1988962, 3955080, 6884990, 7551818, 7977144 and 33 more]; CPT1B [PMID 44, 1988962, 3955080, 6884990, 7551818, 7977144 and 33 more]; CPT1C [PMID 44, 1988962, 3955080, 6884990, 7551818, 7977144 and 32 more]; CPT2 [PMID 44, 1528846, 1988962, 3955080, 6884990, 7551818 and 33 more]; CYP27A1 [PMID 2403362, 6884990, 12810727]; CYP2E1 [PMID 8627510, 10620320, 12616643, 17084996, 17084997, 18845238 and 1 more]; DGAT1 [PMID 6884990, 11481335, 12810727]; DGAT2 [PMID 6884990, 11481335, 12810727]; DPEP1 [PMID 964683, 4074331, 6884990, 12810727]; ELOVL4 [PMID 6884990, 11138005, 12810727, 15189125, 18329855]; ENPP1 [PMID 1315502, 3741411, 6884990, 10884298, 11579996, 11946484 and 4 more]; ETNK1 [PMID 5498429]; ETNK2 [PMID 5498429]; FAM227B [PMID 448355, 487087, 11579996, 11946484]; FASN [PMID 2669958, 6884990, 7567999, 9759482, 11579996, 11756679 and 5 more].
ALDH3A1 catalyses a step that follows the step catalysed by GALK1 [PMID 448355, 487087, 11579996, 11946484]; GAMT [PMID 2001229, 6884990, 12810727]; GATM [PMID 6884990, 8547310, 12810727]; GLB1 [PMID 2061324, 5432798, 5498429, 11018465]; GLYCTK [PMID 220505, 5671058, 11579996, 11946484]; GMPS [PMID 11579996, 11946484]; GNPAT [PMID 6884990, 9459311, 9536089, 12810727]; GNPNAT1 [PMID 6884990, 12810727]; GPAT4 [PMID 6884990, 12810727]; GPD2 [PMID 1924964, 2009071, 2884217, 6884990, 7341659, 10843999 and 3 more]; GUK1 [PMID 11078702]; HACD1 [PMID 6884990, 8602861, 8661012, 10395894, 10721716, 12810727 and 1 more]; HACD2 [PMID 6884990, 8602861, 8661012, 10395894, 10721716, 12810727 and 1 more]; HIBCH [PMID 6884990, 8824301, 12810727, 13457352]; HLCS [PMID 11579996, 11946484]; HMGCR [PMID 6833883, 6884990, 10698924, 12810727, 17015489, 18216769]; HMGCS1 [PMID 1358203, 6884990, 7913309, 12810727]; HMGCS2 [PMID 1358203, 6884990, 7893153, 12810727]; IDH1 [PMID 1735445, 1988962, 2355017, 6361812, 6884990, 7892212 and 1 more]; IDH2 [PMID 1735445, 1988962, 2355017, 6361812, 6884990, 7892212 and 1 more]; ITPA [PMID 10727395, 11078702]; LAP3 [PMID 6884990, 12675513, 12810727]; LEFTY1 [PMID 438652, 6173037, 6884990, 10749848, 10884298, 11579996 and 3 more]; MAOA [PMID 2071588, 3753983, 4156831, 6422947, 8255365, 8920635 and 9 more]; MAOB [PMID 2071588, 3753983, 4156831, 6422947, 8255365, 8920635 and 9 more].
ALDH3A1 catalyses a step that follows the step catalysed by MAT1A [PMID 6884990, 12810727]; MAT2A [PMID 6884990, 12810727]; MAT2B [PMID 6884990, 12810727]; MOGAT1 [PMID 6884990, 12810727]; MOGAT2 [PMID 6884990, 12810727]; NADSYN1 [PMID 11579996, 11946484]; NME1 [PMID 11078702]; NME2 [PMID 11078702]; NME3 [PMID 11078702]; NME4 [PMID 9099850, 11078702]; NME6 [PMID 11078702]; NMNAT2 [PMID 11579996, 11946484, 12574164, 14516279]; NMNAT3 [PMID 11579996, 11946484, 12574164, 14516279]; NUDT12 [PMID 3741411, 6884990, 10884298, 12239217, 12543708, 12810727 and 1 more]; NUDT2 [PMID 7767787, 9479504, 11579996, 11946484]; NUDT5 [PMID 10567213, 10722730, 11579996, 11946484, 12717453]; OXSM [PMID 9759482, 11579996, 11946484, 14598172, 18406340]; PANK1 [PMID 1591235, 5723340, 5914340]; PANK2 [PMID 1591235, 5723340, 5914340]; PANK3 [PMID 1591235, 5723340, 5914340]; PANK4 [PMID 1591235, 5723340, 5914340]; PDE10A [PMID 8884271, 9210593, 9419816, 10725373, 10872825, 10906126 and 15 more]; PDE11A [PMID 8884271, 9210593, 9419816, 10725373, 10872825, 10906126 and 15 more]; PDE1B [PMID 8884271, 9210593, 9419816, 10725373, 10872825, 10906126 and 15 more]; PDE1C [PMID 8884271, 9210593, 9419816, 10725373, 10872825, 10906126 and 15 more].
ALDH3A1 catalyses a step that follows the step catalysed by PDE3A [PMID 8884271, 9210593, 9419816, 10725373, 10872825, 10906126 and 15 more]; PDE4A [PMID 8884271, 9210593, 9419816, 10725373, 10872825, 10906126 and 15 more]; PDE4B [PMID 8884271, 9210593, 9419816, 10725373, 10872825, 10906126 and 15 more]; PDE4D [PMID 8884271, 9210593, 9419816, 10725373, 10872825, 10906126 and 15 more]; PDE7B [PMID 8884271, 9210593, 9419816, 10725373, 10872825, 10906126 and 15 more]; PDE8B [PMID 8884271, 9210593, 9419816, 10725373, 10872825, 10906126 and 15 more]; PEPD [PMID 2317925, 6884990, 12810727, 14580160, 15552267, 18340504]; PIGW [PMID 6884990, 12810727, 14517336]; PPCDC [PMID 11579996, 11923312, 11946484]; PPCS [PMID 11579996, 11946484]; PRPS1 [PMID 11579996, 11946484]; PRPS2 [PMID 11579996, 11946484]; PTGR3 [PMID 2296157, 6487654, 9823300, 11762128, 12071861, 12592711 and 2 more]; PYCR1 [PMID 438652, 6173037, 6884990, 10749848, 10884298, 11579996 and 3 more]; PYCR2 [PMID 438652, 6173037, 6884990, 10749848, 10884298, 11579996 and 3 more]; PYCR3 [PMID 438652, 6173037, 6884990, 10749848, 10884298, 11579996 and 3 more]; SAT1 [PMID 6884990, 7873553, 12803540, 12810727]; SAT2 [PMID 6884990, 12803540, 12810727]; SEPHS1 [PMID 6461656, 8811175, 11579996, 11946484]; SGPL1 [PMID 11579996, 11946484, 13163064, 15105273, 15659606]; SHMT1 [PMID 627563, 6884990, 8505317, 8611185, 9038835, 12810727]; SLC25A16 [PMID 6884990, 12810727, 14598172]; SLC27A2 [PMID 6884990, 9784915, 9799565, 9862787, 11368003, 11579996 and 7 more]; SLC27A3 [PMID 11579996, 11946484, 16357361, 16868315, 17495600, 17901542]; SLC27A4 [PMID 9, 2009, 10518211, 11579996, 11946484, 12856180 and 5 more].
ALDH3A1 catalyses a step that follows the step catalysed by SLC27A5 [PMID 11579996, 11946484, 16357361, 16868315, 17495600, 17901542]; SLC27A6 [PMID 11579996, 11946484, 16357361, 16868315, 17495600, 17901542]; SLC33A1 [PMID 6884990, 12810727]; SLC36A1 [PMID 6884990, 11390972, 11959859, 12810727]; SLC38A1 [PMID 6884990, 10747860, 10891391, 10930503, 11325958, 11342143 and 2 more]; SLC38A2 [PMID 6884990, 10747860, 10891391, 10930503, 11325958, 11342143 and 2 more]; SLC38A4 [PMID 6884990, 10747860, 10891391, 10930503, 11325958, 11342143 and 2 more]; SLC38A5 [PMID 6884990, 12810727, 12845534, 18195088]; SLC3A2 [PMID 6884990, 10734121, 10863037, 12810727, 14770310]; SLC6A14 [PMID 6884990, 10747860, 10891391, 10930503, 11325958, 11342143 and 2 more]; SLC6A5 [PMID 6884990, 12719981, 12810727]; SLC7A10 [PMID 6884990, 10734121, 10863037, 12810727, 14770310]; SLC7A5 [PMID 6884990, 12810727, 14770309, 14770310]; SLC7A6 [PMID 6884990, 12810727, 14770309, 14770310]; SLC7A8 [PMID 6884990, 10734121, 10863037, 12810727, 14770310]; SOAT1 [PMID 6884990, 8407899, 9020103, 9857049, 12810727, 15850387]; SOAT2 [PMID 6884990, 9756920, 12810727]; SPTLC1 [PMID 6884990, 9363775, 12810727]; SPTLC2 [PMID 6884990, 9363775, 12810727]; TPP1 [PMID 3293467, 4778946, 6746633, 6884990, 7171621, 12810727].
ALDH3A1 catalyses a step that precedes the step catalysed by AACS [PMID 6884990, 10843999, 11579996, 11946484, 12616643, 12623130 and 1 more]; ACAT2 [PMID 6884990, 12810727, 15733928]; ACLY [PMID 2295639, 6884990, 12810727]; ACOT12 [PMID 238571, 2901103, 6884990, 10843999, 12810727, 14086739]; ACOT6 [PMID 6884990, 9153233, 10092594, 10578051, 10817395, 10944470 and 6 more]; ACP2 [PMID 3741411, 6884990, 10884298, 12239217, 12543708, 12810727 and 1 more]; ACP3 [PMID 3741411, 6884990, 10884298, 12239217, 12543708, 12810727 and 1 more]; ACP5 [PMID 3741411, 6884990, 10884298, 12239217, 12543708, 12810727 and 1 more]; ACP6 [PMID 3741411, 6884990, 10884298, 12239217, 12543708, 12810727 and 1 more]; ACSBG2 [PMID 6884990, 12810727, 16868315, 17762044]; ACSL1 [PMID 1531127, 6884990, 9784915, 9799565, 9862787, 11368003 and 4 more]; ACSL3 [PMID 1531127, 6884990, 9784915, 9799565, 9862787, 11368003 and 4 more]; ACSL4 [PMID 6884990, 9784915, 9799565, 9862787, 11368003, 11579996 and 3 more]; ACSL5 [PMID 1531127, 6884990, 9784915, 9799565, 9862787, 11368003 and 1 more]; ACSS2 [PMID 6884990, 10843999, 12616643, 12623130, 12810727]; ACY1 [PMID 9518469, 12616643]; ACY3 [PMID 8252036, 10837925, 12616643]; AHCY [PMID 2596825, 6884990, 12590576, 12810727]; AK1 [PMID 11579996, 11946484]; AK3 [PMID 11078702, 11485571]; AK5 [PMID 9434148, 11078702, 11579996, 11946484]; AK7 [PMID 11579996, 11946484]; AKR1A1 [PMID 5498429, 12009299, 12669231]; AKR1B1 [PMID 5498429, 12009299, 12669231]; ALDH1A1 [PMID 5498429, 12616643].
ALDH3A1 catalyses a step that precedes the step catalysed by ALDH1A2 [PMID 5498429, 12616643]; ALDH1A3 [PMID 5498429, 11579996, 11946484, 12616643]; ALDH1B1 [PMID 2396980, 3578517, 9160046, 15843442]; ALDH2 [PMID 2396980, 3578517, 9160046, 15843442]; ALDH3A2 [PMID 2396980, 3578517, 5498429, 9160046, 12616643, 15843442]; ALDH3B1 [PMID 5498429, 11579996, 11946484, 12616643]; ALDH3B2 [PMID 5498429, 11579996, 11946484, 12616643]; ALDH7A1 [PMID 2396980, 3578517, 5498429, 9160046, 12616643, 15843442]; ALDH9A1 [PMID 2396980, 3578517, 5498429, 9160046, 12616643, 15843442]; ALPG [PMID 3741411, 6884990, 10884298, 12239217, 12543708, 12810727 and 1 more]; ALPI [PMID 3741411, 6884990, 10884298, 12239217, 12543708, 12810727 and 1 more]; ALPL [PMID 3741411, 6884990, 10884298, 12239217, 12543708, 12810727 and 1 more]; ALPP [PMID 3741411, 6884990, 10884298, 12239217, 12543708, 12810727 and 1 more]; AMPD1 [PMID 1400401, 2345176, 11579996, 11946484]; AMPD2 [PMID 1400401, 2345176, 11579996, 11946484]; AMPD3 [PMID 1400401, 2345176, 11579996, 11946484]; AQP9 [PMID 2296157, 6487654, 9733774, 12096044, 15987839, 16126913]; BAAT [PMID 6884990, 9153233, 10092594, 10578051, 10817395, 10884298 and 10 more]; CANT1 [PMID 12234496, 12600208, 15652174, 16752921, 17095758]; CBR1 [PMID 8847485, 9799565, 9862787, 11368003]; CBR3 [PMID 8847485, 9799565, 9862787, 11368003]; CHAT [PMID 6884990, 10861222, 12810727]; CNDP1 [PMID 4919261, 6884990, 6993048, 12473676, 12810727, 20178671]; CNDP2 [PMID 964683, 4074331, 4919261, 6884990, 6993048, 12473676 and 2 more]; COASY [PMID 11579996, 11946484].
ALDH3A1 catalyses a step that precedes the step catalysed by COMT [PMID 1847521, 2071588, 11306106]; CPT1A [PMID 44, 3955080, 6884990, 7551818, 7977144, 8214594 and 30 more]; CPT1B [PMID 44, 3955080, 6884990, 7551818, 7977144, 8214594 and 30 more]; CPT1C [PMID 44, 3955080, 6884990, 7551818, 7977144, 8214594 and 30 more]; CPT2 [PMID 44, 3955080, 6884990, 7551818, 7977144, 8214594 and 30 more]; CTPS1 [PMID 5498429]; CYB5D1 [PMID 2296157, 6487654, 15987839, 18831974]; CYP27A1 [PMID 2403362, 6884990, 12810727]; DCTD [PMID 5498429, 7642519, 7685356]; DPEP1 [PMID 964683, 4074331, 6884990, 12810727]; ENPP1 [PMID 3741411, 6884990, 10884298, 12239217, 12543708, 12810727 and 1 more]; ENTPD1 [PMID 11923312, 11994049, 13163064, 15893380]; ENTPD3 [PMID 11923312, 11994049, 13163064, 15893380]; ENTPD8 [PMID 11923312, 11994049, 13163064, 15893380]; FASN [PMID 6884990, 9759482, 11579996, 11756679, 11946484, 12810727 and 3 more]; GAMT [PMID 2001229, 6884990, 12810727]; GATM [PMID 6884990, 8547310, 12810727]; GLUL [PMID 5498429]; GLYCTK [PMID 4561013, 6884990, 12810727, 12815048]; GNE [PMID 4310599, 11078702, 11278832]; GNMT [PMID 6884990, 10843803, 11810299, 12810727]; GPD2 [PMID 1924964, 2009071, 2884217, 6884990, 7341659, 10843999 and 3 more]; GSS [PMID 6884990, 12810727]; GUCY1A1 [PMID 1352257, 7601467, 7761400, 7777544, 7954658, 8838319 and 9 more]; GUCY1A2 [PMID 1352257, 7601467, 7761400, 7777544, 7954658, 8838319 and 9 more].
ALDH3A1 catalyses a step that precedes the step catalysed by GUCY1B1 [PMID 1352257, 7601467, 7761400, 7777544, 7954658, 8838319 and 9 more]; GUCY1B2 [PMID 1352257, 7601467, 7761400, 7777544, 7954658, 8838319 and 9 more]; GUCY2C [PMID 1352257, 7601467, 7761400, 7777544, 7954658, 8838319 and 9 more]; GUCY2D [PMID 1352257, 7601467, 7761400, 7777544, 7954658, 8838319 and 9 more]; GUCY2F [PMID 1352257, 7601467, 7761400, 7777544, 7954658, 8838319 and 9 more]; GUK1 [PMID 11078702]; HIBCH [PMID 3888072, 5498429]; IDH1 [PMID 1735445, 1988962, 2355017, 6361812, 6884990, 7892212 and 1 more]; IDH2 [PMID 1735445, 1988962, 2355017, 6361812, 6884990, 7892212 and 1 more]; ITPA [PMID 10727395, 11078702]; LDHA [PMID 2296157, 2440048, 6487654, 11377399, 15240094, 15987839]; LDHAL6A [PMID 2296157, 2440048, 6487654, 11377399, 15240094, 15987839]; LDHAL6B [PMID 2296157, 2440048, 6487654, 11377399, 15240094, 15987839]; LDHB [PMID 2296157, 2440048, 6487654, 11377399, 15240094, 15987839]; LDHD [PMID 2296157, 6487654, 11955284, 12127981, 15987839]; LEFTY1 [PMID 438652, 6173037, 6884990, 10749848, 10884298, 11579996 and 3 more]; LGSN [PMID 5498429]; NADSYN1 [PMID 11579996, 11946484]; NME1 [PMID 11078702]; NME2 [PMID 11078702]; NME3 [PMID 11078702]; NME4 [PMID 9099850, 11078702]; NME6 [PMID 11078702]; NMNAT2 [PMID 11579996, 11946484, 12574164, 14516279]; NMNAT3 [PMID 11579996, 11946484, 12574164, 14516279].
ALDH3A1 catalyses a step that precedes the step catalysed by NPR1 [PMID 1352257, 7601467, 7761400, 7777544, 7954658, 8838319 and 9 more]; NT5C2 [PMID 11133996, 11579996, 11946484]; NUDT12 [PMID 3741411, 6884990, 10884298, 12239217, 12543708, 12810727 and 1 more]; OXSM [PMID 9759482, 11579996, 11946484, 14598172, 18406340]; PEPD [PMID 2317925, 6884990, 12810727, 14580160, 15552267, 18340504]; PNPO [PMID 5498429, 6380540]; PRPS1 [PMID 11579996, 11946484]; PRPS2 [PMID 11579996, 11946484]; PYCR1 [PMID 438652, 6173037, 6884990, 10749848, 10884298, 11579996 and 3 more]; PYCR2 [PMID 438652, 6173037, 6884990, 10749848, 10884298, 11579996 and 3 more]; PYCR3 [PMID 438652, 6173037, 6884990, 10749848, 10884298, 11579996 and 3 more]; RBKS [PMID 15234337]; RHBG [PMID 1417776, 5498429, 8595899, 10444453, 11024028, 12920597 and 2 more]; SGPL1 [PMID 11579996, 11946484, 13163064, 15105273, 15659606]; SHMT1 [PMID 6884990, 8505317, 8611185, 9038835, 12810727]; SLC12A1 [PMID 5498429, 7629105, 8640224, 10617769, 12657561, 12739168]; SLC12A4 [PMID 5498429, 8663127, 10187864, 10347194, 10600773, 12657561 and 1 more]; SLC12A6 [PMID 5498429, 8663127, 10187864, 10347194, 10600773, 12657561 and 1 more]; SLC12A7 [PMID 5498429, 8663127, 10187864, 10347194, 10600773, 12657561 and 1 more]; SLC16A3 [PMID 2296157, 6487654, 7835905, 8476015, 9425115, 9508842 and 9 more]; SLC16A7 [PMID 2296157, 6487654, 7835905, 8476015, 9425115, 9508842 and 9 more]; SLC16A8 [PMID 2296157, 6487654, 7835905, 8476015, 9425115, 9508842 and 9 more]; SLC24A2 [PMID 5498429, 9478004, 10484410, 10662833, 11294880, 12379639 and 1 more]; SLC25A16 [PMID 6884990, 12810727, 14598172]; SLC27A2 [PMID 1591235, 6884990, 9784915, 9799565, 9862787, 11368003 and 8 more].
ALDH3A1 catalyses a step that precedes the step catalysed by SLC27A3 [PMID 6884990, 12810727, 16357361, 16868315, 17495600, 17901542]; SLC27A4 [PMID 9, 2009, 6884990, 10518211, 12810727, 12856180 and 5 more]; SLC27A5 [PMID 6884990, 12810727, 16357361, 16868315, 17495600, 17901542]; SLC27A6 [PMID 6884990, 12810727, 16357361, 16868315, 17495600, 17901542]; SLC32A1 [PMID 6884990, 12750892, 12810727, 15383652]; SLC36A1 [PMID 6884990, 11390972, 11959859, 12810727]; SLC38A5 [PMID 6884990, 12810727, 12845534, 18195088]; SLC3A2 [PMID 6884990, 10734121, 10863037, 12810727, 14770310]; SLC6A5 [PMID 6884990, 12719981, 12810727]; SLC7A10 [PMID 6884990, 10734121, 10863037, 12810727, 14770310]; SLC7A5 [PMID 6884990, 12810727, 14770309, 14770310]; SLC7A6 [PMID 6884990, 12810727, 14770309, 14770310]; SLC7A8 [PMID 6884990, 10734121, 10863037, 12810727, 14770310]; SLC7A9 [PMID 2296157, 6487654, 12616643, 12739169, 15987839]; SLC9A1 [PMID 2536298, 2581505, 5498429, 7631746, 8199403, 8595899 and 2 more]; SLC9A2 [PMID 2536298, 2581505, 5498429, 7631746, 8199403, 8595899 and 2 more]; SLC9A3 [PMID 2536298, 2581505, 5498429, 7631746, 8199403, 8595899 and 2 more]; TPP1 [PMID 3293467, 4778946, 6746633, 6884990, 7171621, 12810727]; UEVLD [PMID 2296157, 2440048, 6487654, 11377399, 15240094, 15987839].
ALDH3A1 controls consumption of (3,4-dihydroxyphenyl)acetate [PMID 2071588, 11306106]; (4-hydroxy-3-methoxyphenyl)acetaldehyde [PMID 6422947, 9732974]; (4-hydroxyphenyl)acetaldehyde [PMID 3753983]; (R)-lactaldehyde [PMID 2296157, 6487654, 15987839]; (S)-lactaldehyde [PMID 2296157, 6487654, 15987839]; 1-methylimidazole-4-acetaldehyde [PMID 10344773]; 20-oxoleukotriene B4(1-) [PMID 9799565, 9862787, 11368003]; 3'-dephospho-CoA(2-) [PMID 11579996, 11946484]; 3,4-dihydroxymandelaldehyde [PMID 10424772, 12616643]; 3,4-dihydroxyphenylacetaldehyde [PMID 2071588, 11306106]; 3-methoxy-4-hydroxyphenylglycolaldehyde; 3alpha,7alpha,12alpha-trihydroxy-5beta-cholestan-26-oic acid [PMID 1591235]; 4-hydroxyphenylacetate [PMID 3753983]; 4-nitrophenolate [PMID 388794, 1730777, 11797369]; 4-nitrophenyl phosphate(2-) [PMID 388794, 1730777, 11797369]; D-glucurono-6,3-lactone [PMID 3779687]; D-ribose [PMID 15234337]; IDP(3-) [PMID 15652174, 16752921, 17095758]; ITP(3-) [PMID 15652174, 16752921, 17095758]; O-phosphonatoethanaminium(1-) [PMID 5498429]; S-adenosyl-L-methionine [PMID 6884990, 12810727]; acetaldehyde [PMID 12616643, 18940187]; adenosine 5'-monophosphate [PMID 11579996, 11946484]; chenodeoxycholoyl-CoA [PMID 6884990, 12810727]; coenzyme A(4-) [PMID 6884990, 12810727].
ALDH3A1 controls consumption of deamido-NAD(+) [PMID 11579996, 11946484]; glycine [PMID 6884990, 12810727]; glycochenodeoxycholate [PMID 6884990, 12810727]; glycolaldehyde [PMID 11434452]; homovanillic acid [PMID 6422947, 9732974]; nicotinate D-ribonucleotide(2-) [PMID 11579996, 11946484]; pantetheine 4'-phosphate(2-) [PMID 11579996, 11923312, 11946484, 11994049, 13163064, 15893380]; ribitol [PMID 15234337]; vanillylmandelate.
ALDH3A1 controls production of (3,4-dihydroxyphenyl)acetate [PMID 2071588, 11306106]; (4-hydroxy-3-methoxyphenyl)acetaldehyde [PMID 6422947, 9732974]; (4-hydroxyphenyl)acetaldehyde [PMID 3753983]; (R)-lactate [PMID 2296157, 6487654, 15987839]; (S)-lactate [PMID 2296157, 6487654, 15987839]; 1-methyl-4-imidazoleacetic acid [PMID 10344773]; 20-oxoleukotriene B4(1-) [PMID 9799565, 9862787, 11368003]; 3'-dephospho-CoA(2-) [PMID 11579996, 11923312, 11946484, 11994049, 13163064, 15893380]; 3,4-dihydroxymandelic acid [PMID 10424772, 12616643]; 3,4-dihydroxyphenylacetaldehyde [PMID 2071588, 11306106]; 3-methoxy-4-hydroxyphenylglycolaldehyde; 3alpha,7alpha,12alpha-trihydroxy-5beta-cholestan-26-oic acid [PMID 1591235]; 4-hydroxyphenylacetate [PMID 3753983]; 4-methylpyridine-3-sulfonic acid [PMID 6884990, 12810727]; 4-nitrophenolate [PMID 388794, 1730777, 11797369]; 4-nitrophenyl phosphate(2-) [PMID 388794, 1730777, 11797369]; D-glucarate(2-) [PMID 3779687]; D-ribose [PMID 15234337]; IDP(3-) [PMID 15652174, 16752921, 17095758]; ITP(3-) [PMID 15652174, 16752921, 17095758]; S-adenosyl-L-homocysteine [PMID 6884990, 12810727]; acetaldehyde [PMID 5498429]; acetate [PMID 12616643]; adenosine 5'-monophosphate [PMID 11579996, 11946484]; ammonium [PMID 5498429].
ALDH3A1 controls production of chenodeoxycholoyl-CoA [PMID 6884990, 12810727]; coenzyme A(4-) [PMID 6884990, 12810727]; deamido-NAD(+) [PMID 11579996, 11946484]; glycine [PMID 6884990, 12810727]; glycochenodeoxycholate [PMID 6884990, 12810727]; glycolate [PMID 11434452]; homovanillic acid [PMID 6422947, 9732974]; nicotinate D-ribonucleotide(2-) [PMID 11579996, 11946484]; pantetheine 4'-phosphate(2-) [PMID 11579996, 11946484]; ribitol [PMID 15234337]; vanillylmandelate.
ALDH3A1 controls transport of the chemical GDP(3-) [PMID 11078702]; GTP(4-) [PMID 11078702].